EC 2.6.1.83: LL-diaminopimelate aminotransferase (BRENDA) (part 2 of 2)
Reaction: LL-2,6-Diaminoheptanedioate + 2-oxoglutarate = (S)-2,3,4,5-tetrahydropyridine-2,6-dicarboxylate + L-glutamate + H2O

Dobson, R.C.; Giron, I.; Hudson, A.O. L,L-diaminopimelate aminotransferase from Chlamydomonas reinhardtii: a target for algaecide development (2011), PLoS ONE, 6, e20439.
Organisms: Chlamydomonas reinhardtii, Chlamydomonas reinhardtii CC-1690
Protein: CHLRE_17g734200v5 (A8IW39) [Chlamydomonas reinhardtii, Chlamydomonas reinhardtii CC-1690]
Substrates and products: L-glutamate + tetrahydrodipicolinate + H2O <=> LL-diaminopimelate + 2-oxoglutarate (no activity observed with pyruvate, prephenate, oxaloacetate and oxovalerate) [Chlamydomonas reinhardtii, Chlamydomonas reinhardtii CC-1690]; LL-diaminopimelate + 2-oxoglutarate <=> L-glutamate + tetrahydrodipicolinate + H2O (no activity observed with meso-diaminopimelate, L-lysine and L-ornithine) [Chlamydomonas reinhardtii, Chlamydomonas reinhardtii CC-1690]
Cofactors: pyridoxal 5'-phosphate [Chlamydomonas reinhardtii]
KM: 0.1 mM for tetrahydrodipicolinate (pH 7.6, 30°C) [Chlamydomonas reinhardtii]; 0.3 mM for LL-diaminopimelate (pH 7.6, 30°C) [Chlamydomonas reinhardtii]; 0.9 mM for L-glutamate (pH 7.6, 30°C) [Chlamydomonas reinhardtii]; 2.2 mM for 2-oxoglutarate (pH 7.6, 30°C) [Chlamydomonas reinhardtii]
kcat: 1.1 s-1 for tetrahydrodipicolinate (pH 7.6, 30°C) [Chlamydomonas reinhardtii]; 19 s-1 for LL-diaminopimelate (pH 7.6, 30°C) [Chlamydomonas reinhardtii]
Specific activity: 0.68 µmol/min/mg (substrates glutamate and tetrahydrodipicolinate, pH 7.6, 30°C) [Chlamydomonas reinhardtii]; 11.6 µmol/min/mg (substrates LL-diaminopimelate and 2-oxoglutarate, pH 7.6, 30°C) [Chlamydomonas reinhardtii]
Subunits: homodimer (2 * 50000, SDS-PAGE, analytical ultracentrifugation) [Chlamydomonas reinhardtii]
Molecular weight: 50000 Da (2 * 50000, SDS-PAGE, analytical ultracentrifugation) [Chlamydomonas reinhardtii]; 100200 Da (analytical ultracentrifugation) [Chlamydomonas reinhardtii]
Crystal structure: PEG 3350, sitting drop method [Chlamydomonas reinhardtii]
Cloning: S- and His-tagged protein expressed in Escherichia coli BL21-CodonPlus-RIPL, also used in complementation experiments [Chlamydomonas reinhardtii]
Purification: immobilized metal ion affinity chromatography, gel filtration [Chlamydomonas reinhardtii]
Names used: L,L-diaminopimelate aminotransferase [Chlamydomonas reinhardtii]

McKinnie, S.M.; Rodriguez-Lopez, E.M.; Vederas, J.C.; Crowther, J.M.; Suzuki, H.; Dobson, R.C.; Leustek, T.; Triassi, A.J.; Wheatley, M.S.; Hudson, A.O. Differential response of orthologous L,L-diaminopimelate aminotransferases (DapL) to enzyme inhibitory antibiotic lead compounds (2014), Bioorg. Med. Chem., 22, 523-530.
Organisms: Chlamydomonas reinhardtii, Leptospira interrogans, Verrucomicrobium spinosum
Protein: CHLRE_17g734200v5 (A8IW39) [Chlamydomonas reinhardtii]; dapL (Q72NJ3) [Leptospira interrogans]
Substrates and products: LL-2,6-diaminoheptanedioate + 2-oxoglutarate -> (S)-2,3,4,5-tetrahydropyridine-2,6-dicarboxylate + L-glutamate + H2O [Leptospira interrogans, Chlamydomonas reinhardtii, Verrucomicrobium spinosum]
Inhibitors (-): (2-[(E)-[1-(4-methylphenyl)-2,4,6-trioxotetrahydropyrimidin-5(2H)-ylidene]methyl]-1H-indol-1-yl)acetic acid [Chlamydomonas reinhardtii, Leptospira interrogans, Verrucomicrobium spinosum]; (5Z)-5-[5-(2-chlorobenzyl)-2-hydroxybenzylidene]-3-ethyl-2-thioxo-1,3-thiazolidin-4-one [Chlamydomonas reinhardtii, Leptospira interrogans, Verrucomicrobium spinosum]; 2-thioxo-5-[(1,2,5-trimethyl-1H-pyrrol-3-yl)methylidene]dihydropyrimidine-4,6(1H,5H)-dione [Chlamydomonas reinhardtii, Leptospira interrogans, Verrucomicrobium spinosum]; 2-[2-[(E)-(4,6-dioxo-1-phenyl-2-thioxotetrahydropyrimidin-5(2H)-ylidene)methyl]-1H-indol-1-yl]-N-phenylacetamide [Chlamydomonas reinhardtii, Leptospira interrogans]; comprehensive inhibition study comparing the kinetic activity of DapL orthologs using small molecule inhibitors and recombinant enzymes from Leptospira interrogans, Verrucomicrobium spinosum and Chlamydomonas reinhardtii. Enzyme active sites are conserved, although the second shell of residues close to the active site are not. The enzymes respond differently to the inhibitors [Chlamydomonas reinhardtii]; comprehensive inhibition study comparing the kinetic activity of DapL orthologs using small molecule inhibitors and recombinant enzymes from Leptospira interrogans, Verrucomicrobium spinosum and Chlamydomonas reinhardtii. Enzyme active sites are conserved, although the second shell of residues close to the active site are not. the enzymes respond differntly to the inhibors [Leptospira interrogans]; comprehensive inhibition study comparing the kinetic activity of DapL orthologs using small molecule inhibitors and recombinant enzymes from Leptospira interrogans, Verrucomicrobium spinosum and Chlamydomonas reinhardtii. Enzyme active sites are conserved, although the second shell of residues close to the active site are not. The enzymes respond differently to the inhibitors. 2-[2-[(E)-(4,6-dioxo-1-phenyl-2-thioxotetrahydropyrimidin-5(2H)-ylidene)methyl]-1H-indol-1-yl]-N-phenylacetamide is not inhibitory with Verrucomicrobium spinosum DapL [Verrucomicrobium spinosum]; N-[3-(hydrazinylcarbonyl)naphthalen-2-yl]benzenesulfonamide [Chlamydomonas reinhardtii, Leptospira interrogans, Verrucomicrobium spinosum]
IC50: 0.005 mM for N-[3-(hydrazinylcarbonyl)naphthalen-2-yl]benzenesulfonamide (pH 7.6, temperature not specified in the publication) [Chlamydomonas reinhardtii]; 0.0068 mM for N-[3-(hydrazinylcarbonyl)naphthalen-2-yl]benzenesulfonamide (pH 7.6, temperature not specified in the publication) [Leptospira interrogans]; 0.025 mM for 2-thioxo-5-[(1,2,5-trimethyl-1H-pyrrol-3-yl)methylidene]dihydropyrimidine-4,6(1H,5H)-dione (pH 7.6, temperature not specified in the publication) [Chlamydomonas reinhardtii]; 0.025 mM for 2-[2-[(E)-(4,6-dioxo-1-phenyl-2-thioxotetrahydropyrimidin-5(2H)-ylidene)methyl]-1H-indol-1-yl]-N-phenylacetamide (pH 7.6, temperature not specified in the publication) [Leptospira interrogans]; 0.028 mM for 2-thioxo-5-[(1,2,5-trimethyl-1H-pyrrol-3-yl)methylidene]dihydropyrimidine-4,6(1H,5H)-dione (pH 7.6, temperature not specified in the publication) [Leptospira interrogans]; 0.033 mM for 2-[2-[(E)-(4,6-dioxo-1-phenyl-2-thioxotetrahydropyrimidin-5(2H)-ylidene)methyl]-1H-indol-1-yl]-N-phenylacetamide (pH 7.6, temperature not specified in the publication) [Chlamydomonas reinhardtii]; 0.037 mM for (2-[(E)-[1-(4-methylphenyl)-2,4,6-trioxotetrahydropyrimidin-5(2H)-ylidene]methyl]-1H-indol-1-yl)acetic acid (pH 7.6, temperature not specified in the publication) [Chlamydomonas reinhardtii]; 0.046 mM for (5Z)-5-[5-(2-chlorobenzyl)-2-hydroxybenzylidene]-3-ethyl-2-thioxo-1,3-thiazolidin-4-one (pH 7.6, temperature not specified in the publication) [Chlamydomonas reinhardtii]; 0.047 mM for N-[3-(hydrazinylcarbonyl)naphthalen-2-yl]benzenesulfonamide (pH 7.6, temperature not specified in the publication) [Verrucomicrobium spinosum]; 0.047 mM for (2-[(E)-[1-(4-methylphenyl)-2,4,6-trioxotetrahydropyrimidin-5(2H)-ylidene]methyl]-1H-indol-1-yl)acetic acid (pH 7.6, temperature not specified in the publication) [Verrucomicrobium spinosum]; 0.048 mM for (5Z)-5-[5-(2-chlorobenzyl)-2-hydroxybenzylidene]-3-ethyl-2-thioxo-1,3-thiazolidin-4-one (pH 7.6, temperature not specified in the publication) [Leptospira interrogans]; 0.048 mM for (2-[(E)-[1-(4-methylphenyl)-2,4,6-trioxotetrahydropyrimidin-5(2H)-ylidene]methyl]-1H-indol-1-yl)acetic acid (pH 7.6, temperature not specified in the publication) [Leptospira interrogans]; 0.057 mM for 2-thioxo-5-[(1,2,5-trimethyl-1H-pyrrol-3-yl)methylidene]dihydropyrimidine-4,6(1H,5H)-dione (pH 7.6, temperature not specified in the publication) [Verrucomicrobium spinosum]; 0.25 mM for (5Z)-5-[5-(2-chlorobenzyl)-2-hydroxybenzylidene]-3-ethyl-2-thioxo-1,3-thiazolidin-4-one (pH 7.6, temperature not specified in the publication) [Verrucomicrobium spinosum]
KM: 1.1 mM for LL-2,6-Diaminoheptanedioate (pH 7.6, temperature not specified in the publication) [Leptospira interrogans]; 2.7 mM for LL-2,6-Diaminoheptanedioate (pH 7.6, temperature not specified in the publication) [Chlamydomonas reinhardtii]; 4 mM for LL-2,6-Diaminoheptanedioate (pH 7.6, temperature not specified in the publication) [Verrucomicrobium spinosum]
kcat: 1.6 s-1 for LL-2,6-Diaminoheptanedioate (pH 7.6, temperature not specified in the publication) [Verrucomicrobium spinosum]; 5.7 s-1 for LL-2,6-Diaminoheptanedioate (pH 7.6, temperature not specified in the publication) [Leptospira interrogans]; 16.4 s-1 for LL-2,6-Diaminoheptanedioate (pH 7.6, temperature not specified in the publication) [Chlamydomonas reinhardtii]
kcat/KM: 0.4 mM-1 s-1 for LL-2,6-Diaminoheptanedioate (pH 7.6, temperature not specified in the publication) [Verrucomicrobium spinosum]; 5.2 mM-1 s-1 for LL-2,6-Diaminoheptanedioate (pH 7.6, temperature not specified in the publication) [Leptospira interrogans]; 6.1 mM-1 s-1 for LL-2,6-Diaminoheptanedioate (pH 7.6, temperature not specified in the publication) [Chlamydomonas reinhardtii]
Crystal structure: modeling of structure based on the structure of the Arabidopsis thaliana enzyme and comparison between strucutre of Arabidopsis thaliana, from Leptospira interrogans, Verrucomicrobium spinosum and Chlamydomonas reinhardtii enzymes [Leptospira interrogans, Chlamydomonas reinhardtii, Verrucomicrobium spinosum]
Cloning: expression in Escheirchia coli [Leptospira interrogans, Chlamydomonas reinhardtii, Verrucomicrobium spinosum]
Names used: DapI [Chlamydomonas reinhardtii]; DapL [Leptospira interrogans, Verrucomicrobium spinosum]

Weatherhead, A.W.; Crowther, J.M.; Horne, C.R.; Meng, Y.; Coombes, D.; Currie, M.J.; Watkin, S.A.J.; Adams, L.E.; Parthasarathy, A.; Dobson, R.C.J.; Hudson, A.O. Structure-function studies of the antibiotic target L,L-diaminopimelate aminotransferase from Verrucomicrobium spinosum reveal an unusual oligomeric structure (2020), Biochemistry, 59, 2274-2288 .
Organisms: Verrucomicrobium spinosum
Protein: A0A6P3CW87
Natural substrates and products: LL-2,6-diaminoheptanedioate + 2-oxoglutarate <=> (S)-2,3,4,5-tetrahydropyridine-2,6-dicarboxylate + L-glutamate + H2O
Cofactors: pyridoxal 5'-phosphate (PLP, dependent on)
KM: enzyme VsDapL follows a Michaelis-Menten mechanism, kinetic analysis, overview; 4 mM for LL-2,6-Diaminoheptanedioate (pH 7.6, 30°C)
kcat: 0.46 s-1 for LL-2,6-Diaminoheptanedioate (pH 7.6, 30°C)
kcat/KM: 0.115 mM-1 s-1 for LL-2,6-Diaminoheptanedioate (pH 7.6, 30°C)
Function: DapL enzyme structures comparisons; physiological function (the Verrucomicrobium spinosum dapL gene encodes a putative diaminopimelate aminotransferase, the gene expression rescues an Escherichia coli strain that is auxotrophic for meso-diaminopimelate. LL-Diaminopimelate aminotransferase is a pyridoxal 5'-phosphate (PLP)-dependent enzyme that catalyzes the transamination of L-tetrahydrodipicolinate to form LL-diaminopimelate. The reaction proceeds via a bimolecular ping-pong mechanism. First, the amino group from the donor molecule L-glutamate forms a covalent Schiff base with the PLP molecule tethered in the enzyme active site. This is followed by the transfer of the amino group to the acceptor molecule, L-tetrahydrodipicolinate, forming LL-diaminopimelate. Subsequent enzymes catalyze the epimerization to form meso-diaminopimelate and decarboxylation to yield L-lysine)
Subunits: homodimer (VsDapL exists in a monomer-dimer self-association, with a KD2-1 of 0.0074 mM, a canonical dimer of chalice-shaped monomers, small-angle X-ray scattering experiments confirm the dimer in solution. Although the dimer interface buries 18% of the total surface area, several loops that contribute to the interface and active site, notably the L1, L2, and L5 loops, are highly mobile, perhaps explaining the unstable dimer and lower catalytic activity)
pH optimum: 7.6 (assay at)
Temperature optimum: 30 °C (assay at)
Crystal structure: purified recombinant enzyme in presence of malic acid, hanging drop vapor diffusion method, mixing of 200 nl of a protein/inhibitor solution containing 39 mg/ml protein in 100 mM HEPES-KOH, 20 mM NaCl, 1 mM DTT, pH 7.6, and 200 mM malic acid, with 200 nl of reservoir solution containing 60% v/v T-mate, pH 7.0, 20°C, 8 weeks, X-ray diffraction structure determination and analysis at 2.25 A resolution, molecular replacement using the crystal structure of Chlamydomonas reinhardtii LL-diaminopimelate aminotransferase (PDB ID 3QGU) as search model, model building
Cloning: gene dapL, functional recombinant expression of the enzyme in Escherichia coli double mutant strain DELTAdapD/E and complementation, and functional recombinant overexpression of the His-tagged enzyme in Escherichia coli strain BL21(DE3)
Purification: recombinant His-tagged enzyme from Escherichia coli strain BL21(DE3) by nickel affinity chromatography and gel filtration
Names used: DapL; diaminopimelate aminotransferase; VsDapL

Adams, L.E.; Rynkiewicz, P.; Babbitt, G.A.; Mortensen, J.S.; North, R.A.; Dobson, R.C.J.; Hudson, A.O. Comparative molecular dynamics simulations provide insight into antibiotic interactions a case study using the enzyme L,L-diaminopimelate aminotransferase (DapL) (2020), Front. Mol. Biosci., 7, 46 .
Organisms: Verrucomicrobium spinosum
Protein: A0A6P3CW87
Natural substrates and products: LL-2,6-diaminoheptanedioate + 2-oxoglutarate <=> (S)-2,3,4,5-tetrahydropyridine-2,6-dicarboxylate + L-glutamate + H2O
Cofactors: pyridoxal 5'-phosphate
Inhibitors (-): Barbiturate (binding structure model); hydrazide (binding structure model); rhodanine, barbiturate, hydrazide, and thiobarbiturate associations with VsDapL are supported by molecular dynamics simulations, docking study, overview; rhodanine (binding structure model); thiobarbiturate (binding structure model)
Function: metabolism (the LL-diaminopimelate aminotransferase (DapL) pathway is a variant of the lysine biosynthetic pathway, overview); comparative molecular dynamics simulations, ligand docking study, sequence comaprisons and three-dimensional homology modelling, active site structure, detailed overview. Key conserved active site residues are identified as I43, G44, Y74, E77, K111, Y134, N189, K251, N294, and R390; physiological function (DapL is a homodimer that catalyzes the conversion of tetrahydrodipicolinate to LL-diaminopimelate in a single transamination reaction. The penultimate and ultimate products of the lysine biosynthesis pathway, meso-diaminopimelate and lysine, are key components of the Gram-negative and Gram-positive bacterial peptidoglycan cell wall)
Subunits: homodimer
Application: drug development (the LL-diaminopimelate aminotransferase (DapL) pathway is an attractive pipeline to identify targets for the development of antibiotic compounds)
Names used: DapL

Sadhasivam, A.; Vetrivel, U. Identification of potential drugs targeting L,L-diaminopimelate aminotransferase of Chlamydia trachomatis an integrative pharmacoinformatics approach (2019), J. Cell. Biochem., 120, 2271-2288 .
Organisms: Chlamydia trachomatis
Cofactors: pyridoxal 5'-phosphate (PLP, dependent on)
Inhibitors (-): 1,3-bis((7-chloro-4-quinolinyl)amino)-2-propanol (NSC_5485, potential drug candidate that can inhibit the enzymatic activity of enzyme CtDAP-AT); high-throughput virtual screening for potential enzyme inhibitors using the optimized and corrected PLP-bound L,Ldiaminopimelate aminotransferase structure based on the crystal structure, PDB ID 3ASB. Comparative molecular dynamics simulation studies of enzyme CtDAP-AT in apoform and in complex with potential inhibitors, intermolecular interaction profiling of the compounds in complex with CtDAP-AT
Application: drug development (the enzyme is a target for drug development)
Names used: CtDAP-AT

Cavalcanti, J.H.F.; Kirma, M.; Barros, J.A.S.; Quinhones, C.G.S.; Pereira-Lima, I.A.; Obata, T.; Nunes-Nesi, A.; Galili, G.; Fernie, A.R.; Avin-Wittenberg, T.; Araujo, W.L. An L,L-diaminopimelate aminotransferase mutation leads to metabolic shifts and growth inhibition in Arabidopsis (2018), J. Exp. Bot., 69, 5489-5506 .
Organisms: Arabidopsis thaliana, Arabidopsis thaliana Col-0
Protein: DAP (Q93ZN9) [Arabidopsis thaliana, Arabidopsis thaliana Col-0]
Natural substrates and products: LL-2,6-diaminoheptanedioate + 2-oxoglutarate <=> (S)-2,3,4,5-tetrahydropyridine-2,6-dicarboxylate + L-glutamate + H2O [Arabidopsis thaliana, Arabidopsis thaliana Col-0]
Cofactors: pyridoxal 5'-phosphate [Arabidopsis thaliana]
Function: malfunction (Arabidopsis thaliana DAP mutant dapat shows reduced activity of the Lys biosynthesis enzyme L,L-diaminopimelate aminotransferase, physiological and metabolic impacts of impaired Lys biosynthesis, the mutation leads to metabolic shifts and growth inhibition, phenotype, overview. No differences in dark respiration between genotypes are observed, but a lower storage and consumption of starch and sugars is observed in dapat plants, also higher protein turnover but no differences in total amino acids during a diurnal cycle in dapat plants. Biochemical alterations rather than stomatal limitations are responsible for the decreased photosynthesis and growth of the dapat mutant, which mimics stress conditions associated with impairments in the Lys biosynthesis pathway) [Arabidopsis thaliana]; metabolism (the enzyme is involved in the lysine pathway, overview. Lysine is synthetized in the chloroplast using aspartate as a precursor. Dihydrodipicolinate synthase (DHDPS) is the first enzyme of lysine biosynthesis and it requires pyruvate export from the cytosol to the chloroplast. Under stress conditions, lysine is exported from the chloroplast to mitochondria to be degraded, and electrons are used as a donor for ATP synthesis) [Arabidopsis thaliana]
Localisation: chloroplast [Arabidopsis thaliana]
Source tissue: leaf [Arabidopsis thaliana]; seedling [Arabidopsis thaliana]
Variants: the dapat (aberrant growth death 2 (agd-2)) mutation of Arabidopsis thaliana leads to metabolic shifts and growth inhibition. Transcriptional and two-dimensional (isoelectric focusing/SDS-PAGE) proteome analyses reveal alterations in the abundance of several transcripts and proteins associated with photosynthesis and photorespiration coupled with a high glycine/serine ratio and increased levels of stress-responsive amino acids. Transcriptome changes induced by the DAPAT mutation, quantitative RT-PCR expression analysis, detailed overview. The leaf proteome is affected by the DAPAT mutation [Arabidopsis thaliana]
pH optimum: 7.6 (assay at) [Arabidopsis thaliana]
Temperature optimum: 25 °C (assay at) [Arabidopsis thaliana]
Cloning: gene DAP, genotyping [Arabidopsis thaliana]
Names used: DAP [Arabidopsis thaliana]; LL-DAPAT [Arabidopsis thaliana]